LRRC14
Organism: Homo sapiens
Identifier: Q15048
Protein name: Leucine-rich repeat-containing protein 14

Regulation collected from pathway and interaction resources:
- Binding partners, no direction known: CUL2 [HINT, IntAct; PMID 21145461, 33961781]

Intercellular roles and location: intracellular